SynGO synapse annotation of Arc
Organism: Mus musculus
Type: Gene Ontology causal activity model
Rationale: Fig.6: "Arc Expression Decreases Surface and Total AMPARs" - "Arc transgene expression resulted in a marked reduction of surface GluR1 (Figure 6A and B). This action was dependent on Arc's ability to bind endophilin since Arc (Δ91-100) had no effect on surface GluR1 (Figure 6A and B)" Fig.7: "The Arc-Dynamin Interaction is Required for the Arc-dependent Decrease in Surface AMPARs" - "A deletion mutant of Arc (Δ195-214) that does not bind dynamin also had no effect on surface GluR1 (Figure 7B), suggesting that both the endophilin and dynamin binding domains are necessary for Arc's modulation of AMPAR trafficking." Fig.8: "Arc Increases AMPAR Endocytosis while Arc KO Neurons Exhibit Increased Surface AMPARs and a Deficit in Endocytosis" - "Despite markedly reduced surface GluR1, the amount of internalized GluR1 was similar to that seen in control neurons (Figure 8A, C and S9). Accordingly, the percent of surface GluR1 internalized was increased in neurons that express Arc. We conclude that Arc increases the rate of GluR1 endocytosis." Fig.9: "Arc Expression in Arc KO Neurons Rescues Surface GluR1 Levels" - "Arc expressing neurons significantly downregulated surface GluR1 levels compared to surrounding untransfected neurons (Figure 9).". Experimental description: - Fig.6+7 Species of neurons not stated in the paper, but traced back to PMID:861729: "Rat hippocampal neurons in dispersed cell culture" - Fig.8+9: mouse neurons - Species of overexpressed Arc is not stated in the paper.
Gene products: Arc

Annotated activities:
1. activity of Arc [cell-based assay, confocal microscopy, knockout, over expression analysis: PMID 17088211]
   part of: regulation of postsynaptic neurotransmitter receptor internalization (occurs in glutamatergic synapse (part of hippocampal formation)) [PMID 17088211]